Role of brassinosteroid signaling in modulating Tobacco mosaic virus resistance in Nicotiana benthamiana
Role of brassinosteroid signaling in modulating Tobacco mosaic virus resistance in Nicotiana benthamiana. Xing-Guang Deng, et al. Sci Rep. 2016;6:20579. PMC4738339, F9

On the one hand, activated BSK1 induces MEK2-SIPK cascade, which in turn activates RBOHB-dependent oxidative burst. Thus enhance plant resistance to virus. On the other hand, BRs activates BES1/BZR1 through BR signaling pathway, activated BES1/BZR1 inhibits RBOHB-dependent ROS production and promote plant growth. The growth-immunity trade-off depends on the relative accumulation of BES1/BZR1 induced by BRs.
